MNXR201275: N-acylhexosamine oxidase

Reaction: N-acetyl-D-glucosamine + O2 = N-acetyl-D-glucosamino-1,5-lactone + H2O2
Mass and charge balanced.
EC numbers: 1.1.3.29 (N-acylhexosamine oxidase)

The same reaction in each source database:
- KEGG R12973: N-Acetyl-D-glucosamine + Oxygen <=> N-Acetyl-D-glucosamino-1,5-lactone + Hydrogen peroxide
- MetaCyc RXN-22724: N-acetyl-D-glucosamine + dioxygen => N-acetyl-D-glucosamino-1,5-lactone + hydrogen peroxide
- Rhea 69504: N-acetyl-D-glucosamine + O2 = N-acetyl-D-glucosamino-1,5-lactone + H2O2
